Kinetic measurements of one enzymatic reaction
Escherichia coli: dethiobiotin synthase (EC 6.3.3.3).
  - forward direction; rate law Michaelis-Menten; recombinant; pH 7.5, 25 °C; concentration(CO2) 0.0006 M, kcat 0.06217 ± 0.009333 s^-1, Km(ATP) 3.9e-07 ± 5.85e-08 M, kcat/Km(ATP) 1.59e+05 ± 2.39e+04 M^-1 s^-1
Escherichia coli: dethiobiotin synthase (EC 6.3.3.3), bioD1 (P13000). Source: Active Site Mutants of Escherichia coli Dethiobiotin Synthetase: Effects of Mutations on Enzyme Catalytic and Structural Properties (PMID 9125495).
  - forward direction; rate law Michaelis-Menten; recombinant; pH 7.5, 25 °C; kcat 0.06217 ± 0.009333 s^-1, concentration(CO2) 0.0006 M, Km(7,8-Diaminononanoate) 3e-07 ± 5e-08 M, kcat/Km(7,8-Diaminononanoate) 2.07e+05 ± 3.11e+04 M^-1 s^-1, concentration(ATP) 0.003 M
  - forward direction
  - forward direction; rate law Michaelis-Menten; recombinant; pH 7.5, 25 °C; kcat 0.02783 ± 0.004183 s^-1, concentration(ATP) 1e-06 M, concentration(CO2) 0.0006 M, Km(7,8-Diaminononanoate) 3.15e-06 ± 4.73e-07 M
Mycobacterium tuberculosis: dethiobiotin synthase (EC 6.3.3.3), bioD (P9WPQ5). Source: Structural characterization of the Mycobacterium tuberculosis biotin biosynthesis enzymes 7,8-diaminopelargonic acid synthase and dethiobiotin synthetase (PMID 20565114).
  - forward direction; cofactor Mg2+; recombinant; 22 °C; concentration(7,8-Diaminononanoate) 5e-05 M, concentration(Mg2+) 0.005 M, Vmax 5.833e-05 M s^-1 g^-1, Km(ATP) 2.9e-05 M
  - forward direction; cofactor Mg2+; recombinant; 22 °C; concentration(Mg2+) 0.005 M, concentration(ATP) 0.003 M, Vmax 0.0001 M s^-1 g^-1, Km(7,8-Diaminononanoate) 2e-06 M

Reaction: ATP + CO2 + 7,8-Diaminononanoate <-> ADP + Phosphate + Dethiobiotin (SABIO-RK)